MNXR181189: alcohol dehydrogenase [NAD(P)+]

Reaction: NADH + Phellandral = (1S,5S)-carveol + NAD(+)
Not balanced or not checked.
EC numbers: 1.1.1.71 (alcohol dehydrogenase [NAD(P)(+)])

The same reaction in each source database:
- ModelSEED rxn35853 (alcohol dehydrogenase [NAD(P)+]; ALCOHOL-DEHYDROGENASE-NADP+-RXN.c.metaexp.CPD-10052_CPD-12467_NAD_NADH; alcohol dehydrogenase [NAD(P)]; alcohol:NAD(P)+ oxidoreductase; aldehyde reductase (NADPH/NADH); retinal reductase): NAD + H+ + (4S,6S)-cis-Carveol = NADH + 4-isopropylcyclohexenecarbaldehyde
